membrane fusion protein, type I secretion system
KEGG ortholog K12537
Symbol: hasE, prtE, rsaE, prsE, eexE

Functional classification
- KEGG Orthology (KO) > Brite Hierarchies > Protein families: signaling and cellular processes > Transporters
- KEGG Orthology (KO) > Brite Hierarchies > Protein families: signaling and cellular processes > Secretion system
- Transporters > Other transporters > Accessory factors involved in transport
- Secretion system > Type I secretion system > Multiple protein transporter

Genes in model organisms
- Pseudomonas aeruginosa PAO1: aprE, hasE

Cross-references
- COG: COG0845
- TC: 8.A.1 3.A.1.110

References
- Akatsuka H et al. Lipase secretion by bacterial hybrid ATP-binding cassette exporters: molecular recognition of the LipBCD, PrtDEF, and HasDEF exporters. J Bacteriol 179:4754-60 (1997) PMID:9244262
- Awram P and Smit J. The Caulobacter crescentus paracrystalline S-layer protein is secreted by an ABC transporter (type I) secretion apparatus. J Bacteriol 180:3062-9 (1998) PMID:9620954
- York GM and Walker GC. The Rhizobium meliloti exoK gene and prsD/prsE/exsH genes are components of independent degradative pathways which contribute to production of low-molecular-weight succinoglycan. Mol Microbiol 25:117-34 (1997) doi:10.1046/j.1365-2958.1997.4481804.x
- Gimmestad M et al. Identification and characterization of an Azotobacter vinelandii type I secretion system responsible for export of the AlgE-type mannuronan C-5-epimerases. J Bacteriol 188:5551-60 (2006) doi:10.1128/JB.00236-06
